MNXR185672: reaction in the MetaNetX namespace

Reaction: Trp-Tryptophanyl-Carrier-Proteins (MNXM1101046) + diphosphate (MNXM11) + AMP (MNXM728294) = ATP (MNXM3) + ACP (MNXM740696) + L-tryptophan (MNXM741553)
Not balanced or not checked.
EC numbers: 6.2.1.af

The same reaction in each source database:
- ModelSEED rxn44342: ATP + L-Tryptophan + ACP = PPi + AMP + Trp-Tryptophanyl-Carrier-Proteins
